Text mining of the figure suggests these Homo sapiens genes: WDTC1

Caption: Pyruvate flux is influenced by redox states. Upon entering the mitochondrion (shown as a blue box), pyruvate carbon can proceed to acetyl CoA and the Krebs cycle, or ultimately return to the cytosol. NAD+/NADH ratios influence this branch point, with a high ratio favouring the PDHC-catalysed reaction. If acetyl CoA accumulates, biotin decarboxylation occurs and pyruvate carboxylase converts pyruvate to OAA. If the NAD+/NADH ratio remains relatively elevated and ATP levels are low, OAA enters the Krebs cycle (an anaplerotic reaction). If the NAD+/NADH ratio falls and ATP levels are high, OAA is reduced and the pyruvate carbon returns to the cytosol as malate. In tissues that perform gluconeogenesis, if the cytosol is adequately reduced and contains adequate ATP, the original pyruvate carbon can proceed through that pathway.
Paper: Bioenergetic medicine. Russell H Swerdlow. Br J Pharmacol. 2014 Apr;171(8):1854-1869. PMC3976609, F2
Pathway figure: Pyruvate flux is influenced by redox states
